Fibrin complement receptor 3 signaling
Organism: Homo sapiens. WikiPathways WP4136.
Classified as: microglial cell; coagulation cascade pathway; classical complement pathway; macrophage; inflammatory response pathway

The blood protein fibrinogen, a key component of the coagulation cascade, has been identified as an early molecular factor triggering inflammation in the brain and periphery (see bibliography). Upon fibrinogen extravasation across leaky vessels (i.e., break down of the blood-brain barrier), fibrinogen is converted by thrombin to insoluble fibrin. Based on published studies, this signaling pathway highlights fibrin as a CD11b/CD18 (complement receptor; CR3) integrin receptor ligand that regulates innate immunity. Fibrin activates central nervous system (CNS) resident microglia and peripheral (bone marrow-derived) macrophages via CR3, leading to intracellular kinase signaling activation including PI3K, AKT1, and RhoA activity that regulates phagocytosis; and NF-κB translocation to the nucleus that transcriptionally regulates proinflammatory cytokines and chemokines that recruit T-cells and macrophages. Canonical LPS-TLR4 activation of innate immune cells and potential mechanisms of CD11b transactivation are shown.

Proteins on this pathway have targeted assays available via the CPTAC Assay Portal.

Interactions (the order is not curated; it follows the arrows of the diagram):
1. [Blood clotting cascade] leads to FGA:FGB:FGG complex (dashed line)
2. FGA:FGB:FGG complex is converted to Fibrin
3. Fibrin is converted to Fibrin degradation products (catalysed by Plasmin (PLG))
4. Fibrin binds ITGAM (PMID 12899623, 15173886)
5. Plasminogen (PLG) is converted to Plasmin (PLG) (catalysed by PLAT)
6. LPS binds LY96 (PMID 19252480, 9851930)
7. dsRNA leads to TLR3 (PMID 20644576)
8. TLR3 leads to IRF3 {P} (dashed line; PMID 20644576)
9. IRF3 {P} leads to IRF3 {P} [nucleus]
10. IRF3 {P} [nucleus] -> IFNB1 [nucleus] (transcription/translation)
11. MYD88 leads to (PI3K (PIK3CA), RAPL (RASSF5)) (PMID 20644576)
12. MYD88 leads to MYD88 {P} (catalysed by SYK {P}; PMID 20644576)
13. MYD88 leads to (IRAK1, TRAF6, IRAK4) (dashed line)
14. (PI3K (PIK3CA), RAPL (RASSF5)) leads to ITGAM:ITGB2 complex (PMID 20644576)
15. ITGAM:ITGB2 complex leads to SRC (PMID 20639876)
16. ITGAM:ITGB2 complex leads to (AKT1, RHOA, PI3K (PIK3CA)) (dashed line; PMID 17339406)
17. ITGAM:ITGB2 complex leads to (IKBKB, CHUK, IKBKG) (dashed line)
18. (AKT1, RHOA, PI3K (PIK3CA)) leads to Cytoskeletal rearrangement (dashed line)
19. Cytoskeletal rearrangement leads to Phagocytosis (dashed line; PMID 9831565, 11891120)
20. (IKBKB, CHUK, IKBKG) leads to NFKB1:REL:RELA complex (dashed line)
21. NFKB1:REL:RELA complex leads to NFKB1:REL:RELA complex
22. NFKB1:REL:RELA complex -> (CXCL10, CXCL3, CCL2) (transcription/translation) (PMID 26353940)
23. NFKB1:REL:RELA complex -> (IL6, TNF, IL12B, NOS2) (transcription/translation) (PMID 26353940)
24. MYD88 {P} leads to Degradation (catalysed by CBL-B (CBLB); PMID 20639876)
25. (IRAK1, TRAF6, IRAK4) leads to NFKB1:REL:RELA complex (dashed line)
26. SYK is converted to SYK {P} (catalysed by SRC)
27. TRIF (TICAM1) leads to (PI3K (PIK3CA), RAPL (RASSF5)) (PMID 20644576)
28. TRIF (TICAM1) leads to TRIF (TICAM1) {P} (catalysed by SYK {P}; PMID 20644576)
29. TRIF (TICAM1) leads to (IKBKB, CHUK, IKBKG) (dashed line)
30. TRIF (TICAM1) leads to IRF3 {P} (dashed line)
31. TRIF (TICAM1) {P} leads to Degradation (catalysed by CBL-B (CBLB); PMID 20639876)
32. PI3K (PIK3CA) leads to AKT1 (dashed line)
33. AKT1 leads to RHOA (dashed line)

Also drawn, without a connecting line: IRAK2

Genes and proteins (44): AKT1, IL6, IKBKB, PIK3CA, PLG, SYK, TLR3, CBLB, MYD88, IFNB1, RHOA, IRAK1, PLAT, CXCL10, RASSF5, NFKB1, TIRAP, TRAF6, TICAM1, CD14, TYROBP, FCER1G, CXCL3, IRAK4, LY96, LBP, TLR4, SRC, TICAM2, IRF3, ITGAM, ITGB2, TNF, CCL2, CHUK, IKBKG, FGA, IRAK2, IL12B, NOS2, FGB, FGG, REL, RELA

Metabolites: LPS (CHEBI:16412), Fibrin (CHEBI:5054)

Linked pathways: Blood clotting cascade
Diagram labels: Fibrinogen; Macrophage; MyD88-dependent; Ligand-independent signaling; MyD88-independent; Nucleus
Notes on components:
- PLAT: "tPA" originally
- FCER1G: "FcRg" originally
- LY96: "MD2" originally
- ITGAM: "CD11b" originally
- ITGB2: "CD18" originally
References:
- Ryu JK et al. (2015) Blood coagulation protein fibrinogen promotes autoimmunity and demyelination via chemokine release and antigen presentation. Nat Commun. PMID 26353940
- Stephens L et al. (2002) Roles of PI3Ks in leukocyte chemotaxis and phagocytosis. Curr Opin Cell Biol. PMID 11891120
- Caron E et al. (1998) Identification of two distinct mechanisms of phagocytosis controlled by different Rho GTPases. Science. PMID 9831565
- Ugarova TP et al. (2003) Sequence gamma 377-395(P2), but not gamma 190-202(P1), is the binding sitefor the alpha MI-domain of integrin alpha M beta 2 in the gamma C-domain of fibrinogen. Biochemistry. PMID 12899623
- Means TK et al. (2010) Integrins limit the Toll. Nat Immunol. PMID 20644576
- Poltorak A et al. (1998) Defective LPS signaling in C3H/HeJ and C57BL/10ScCr mice: mutations in Tlr4 gene. Science. PMID 9851930
- Han C et al. (2010) Integrin CD11b negatively regulates TLR-triggered inflammatory responses by activating Syk and promoting degradation of MyD88 and TRIF via Cbl-b. Nat Immunol. PMID 20639876
- Park BS et al. (2009) The structural basis of lipopolysaccharide recognition by the TLR4-MD-2 complex. Nature. PMID 19252480
- Flick MJ et al. (2004) Leukocyte engagement of fibrin(ogen) via the integrin receptor alphaMbeta2/Mac-1 is critical for host inflammatory response in vivo. J Clin Invest. PMID 15173886
- Adams RA et al. (2007) The fibrin-derived gamma377-395 peptide inhibits microglia activation and suppresses relapsing paralysis in central nervous system autoimmune disease. J Exp Med. PMID 17339406